# disintegrin and metalloproteinase domain-containing protein 9
KEGG ortholog K06834
Symbol: ADAM9
EC: 3.4.24.-

## Pathways
  Efferocytosis (map04148)

## Diseases
  Cone-rod dystrophy and cone dystrophy (H00481)

## Functional classification
  KEGG Orthology (KO) > Brite Hierarchies > Protein families: metabolism > Peptidases and inhibitors
  Peptidases and inhibitors > Metallo peptidases > Family M12: astacin/adamalysin family

## Genes in model organisms
  Homo sapiens (human): ADAM9
  Mus musculus (house mouse): Adam9
  Rattus norvegicus (rat): Adam9
  Danio rerio (zebrafish): adam9b

## References
  Hotoda N et al. A secreted form of human ADAM9 has an alpha-secretase activity for APP. Biochem Biophys Res Commun 293:800-5 (2002) doi:10.1016/S0006-291X(02)00302-9
